Reactions recorded in HMDB (Homo sapiens)

5-{6-[2,4-dihydroxy-3-(3-methylbut-2-en-1-yl)benzoyl]-5-{4-[(E)-2-(2,4-dihydroxyphenyl)ethenyl]-2,6-dihydroxyphenyl}-3-methylcyclohex-3-en-1-yl}benzene-1,2,4-triol = 6-{4-[(E)-2-(4-{6-[2,4-dihydroxy-3-(3-methylbut-2-en-1-yl)benzoyl]-3-methyl-5-(2,4,5-trihydroxyphenyl)cyclohex-2-en-1-yl}-3,5-dihydroxyphenyl)ethenyl]-3-hydroxyphenoxy}-3,4,5-trihydroxyoxane-2-carboxylic acid
5-{6-[2,4-dihydroxy-3-(3-methylbut-2-en-1-yl)benzoyl]-5-{4-[(E)-2-(2,4-dihydroxyphenyl)ethenyl]-2,6-dihydroxyphenyl}-3-methylcyclohex-3-en-1-yl}benzene-1,2,4-triol = 6-{2-[(E)-2-(4-{6-[2,4-dihydroxy-3-(3-methylbut-2-en-1-yl)benzoyl]-3-methyl-5-(2,4,5-trihydroxyphenyl)cyclohex-2-en-1-yl}-3,5-dihydroxyphenyl)ethenyl]-5-hydroxyphenoxy}-3,4,5-trihydroxyoxane-2-carboxylic acid
5-{6-[2,4-dihydroxy-3-(3-methylbut-2-en-1-yl)benzoyl]-5-{4-[(E)-2-(2,4-dihydroxyphenyl)ethenyl]-2,6-dihydroxyphenyl}-3-methylcyclohex-3-en-1-yl}benzene-1,2,4-triol = 6-[4-(2-{4-[(E)-2-(2,4-dihydroxyphenyl)ethenyl]-2,6-dihydroxyphenyl}-4-methyl-6-(2,4,5-trihydroxyphenyl)cyclohex-3-ene-1-carbonyl)-3-hydroxy-2-(3-methylbut-2-en-1-yl)phenoxy]-3,4,5-trihydroxyoxane-2-carboxylic acid
5-{6-[2,4-dihydroxy-3-(3-methylbut-2-en-1-yl)benzoyl]-5-{4-[(E)-2-(2,4-dihydroxyphenyl)ethenyl]-2,6-dihydroxyphenyl}-3-methylcyclohex-3-en-1-yl}benzene-1,2,4-triol = 2-{6-[2,4-dihydroxy-3-(3-methylbut-2-en-1-yl)benzoyl]-5-(2,4-dihydroxy-5-methoxyphenyl)-3-methylcyclohex-2-en-1-yl}-5-[(E)-2-(2,4-dihydroxyphenyl)ethenyl]benzene-1,3-diol
3-{6-[2,4-dihydroxy-3-(3-methylbut-2-en-1-yl)benzoyl]-5-(2,4-dihydroxyphenyl)-3-methylcyclohex-2-en-1-yl}-6-[(E)-2-(2,4-dihydroxyphenyl)ethenyl]benzene-1,2,4-triol = 6-(3-{6-[2,4-dihydroxy-3-(3-methylbut-2-en-1-yl)benzoyl]-5-(2,4-dihydroxyphenyl)-3-methylcyclohex-2-en-1-yl}-6-[(E)-2-(2,4-dihydroxyphenyl)ethenyl]-2,4-dihydroxyphenoxy)-3,4,5-trihydroxyoxane-2-carboxylic acid
3-{6-[2,4-dihydroxy-3-(3-methylbut-2-en-1-yl)benzoyl]-5-(2,4-dihydroxyphenyl)-3-methylcyclohex-2-en-1-yl}-6-[(E)-2-(2,4-dihydroxyphenyl)ethenyl]benzene-1,2,4-triol = 6-{6-[6-(2,4-dihydroxyphenyl)-2-{4-[(E)-2-(2,4-dihydroxyphenyl)ethenyl]-2,3,6-trihydroxyphenyl}-4-methylcyclohex-3-ene-1-carbonyl]-3-hydroxy-2-(3-methylbut-2-en-1-yl)phenoxy}-3,4,5-trihydroxyoxane-2-carboxylic acid
3-{6-[2,4-dihydroxy-3-(3-methylbut-2-en-1-yl)benzoyl]-5-(2,4-dihydroxyphenyl)-3-methylcyclohex-2-en-1-yl}-6-[(E)-2-(2,4-dihydroxyphenyl)ethenyl]benzene-1,2,4-triol = 6-(4-{6-[2,4-dihydroxy-3-(3-methylbut-2-en-1-yl)benzoyl]-5-{4-[(E)-2-(2,4-dihydroxyphenyl)ethenyl]-2,3,6-trihydroxyphenyl}-3-methylcyclohex-3-en-1-yl}-3-hydroxyphenoxy)-3,4,5-trihydroxyoxane-2-carboxylic acid
3-{6-[2,4-dihydroxy-3-(3-methylbut-2-en-1-yl)benzoyl]-5-(2,4-dihydroxyphenyl)-3-methylcyclohex-2-en-1-yl}-6-[(E)-2-(2,4-dihydroxyphenyl)ethenyl]benzene-1,2,4-triol = 6-(2-{6-[2,4-dihydroxy-3-(3-methylbut-2-en-1-yl)benzoyl]-5-{4-[(E)-2-(2,4-dihydroxyphenyl)ethenyl]-2,3,6-trihydroxyphenyl}-3-methylcyclohex-3-en-1-yl}-5-hydroxyphenoxy)-3,4,5-trihydroxyoxane-2-carboxylic acid
3-{6-[2,4-dihydroxy-3-(3-methylbut-2-en-1-yl)benzoyl]-5-(2,4-dihydroxyphenyl)-3-methylcyclohex-2-en-1-yl}-6-[(E)-2-(2,4-dihydroxyphenyl)ethenyl]benzene-1,2,4-triol = 6-(2-{6-[2,4-dihydroxy-3-(3-methylbut-2-en-1-yl)benzoyl]-5-(2,4-dihydroxyphenyl)-3-methylcyclohex-2-en-1-yl}-5-[(E)-2-(2,4-dihydroxyphenyl)ethenyl]-3,6-dihydroxyphenoxy)-3,4,5-trihydroxyoxane-2-carboxylic acid
3-{6-[2,4-dihydroxy-3-(3-methylbut-2-en-1-yl)benzoyl]-5-(2,4-dihydroxyphenyl)-3-methylcyclohex-2-en-1-yl}-6-[(E)-2-(2,4-dihydroxyphenyl)ethenyl]benzene-1,2,4-triol = 6-{4-[(E)-2-(4-{6-[2,4-dihydroxy-3-(3-methylbut-2-en-1-yl)benzoyl]-5-(2,4-dihydroxyphenyl)-3-methylcyclohex-2-en-1-yl}-2,3,5-trihydroxyphenyl)ethenyl]-3-hydroxyphenoxy}-3,4,5-trihydroxyoxane-2-carboxylic acid
3-{6-[2,4-dihydroxy-3-(3-methylbut-2-en-1-yl)benzoyl]-5-(2,4-dihydroxyphenyl)-3-methylcyclohex-2-en-1-yl}-6-[(E)-2-(2,4-dihydroxyphenyl)ethenyl]benzene-1,2,4-triol = 6-{2-[(E)-2-(4-{6-[2,4-dihydroxy-3-(3-methylbut-2-en-1-yl)benzoyl]-5-(2,4-dihydroxyphenyl)-3-methylcyclohex-2-en-1-yl}-2,3,5-trihydroxyphenyl)ethenyl]-5-hydroxyphenoxy}-3,4,5-trihydroxyoxane-2-carboxylic acid
3-{6-[2,4-dihydroxy-3-(3-methylbut-2-en-1-yl)benzoyl]-5-(2,4-dihydroxyphenyl)-3-methylcyclohex-2-en-1-yl}-6-[(E)-2-(2,4-dihydroxyphenyl)ethenyl]benzene-1,2,4-triol = 6-(2-{6-[2,4-dihydroxy-3-(3-methylbut-2-en-1-yl)benzoyl]-5-(2,4-dihydroxyphenyl)-3-methylcyclohex-2-en-1-yl}-5-[(E)-2-(2,4-dihydroxyphenyl)ethenyl]-3,4-dihydroxyphenoxy)-3,4,5-trihydroxyoxane-2-carboxylic acid
3-{6-[2,4-dihydroxy-3-(3-methylbut-2-en-1-yl)benzoyl]-5-(2,4-dihydroxyphenyl)-3-methylcyclohex-2-en-1-yl}-6-[(E)-2-(2,4-dihydroxyphenyl)ethenyl]benzene-1,2,4-triol = 6-{4-[6-(2,4-dihydroxyphenyl)-2-{4-[(E)-2-(2,4-dihydroxyphenyl)ethenyl]-2,3,6-trihydroxyphenyl}-4-methylcyclohex-3-ene-1-carbonyl]-3-hydroxy-2-(3-methylbut-2-en-1-yl)phenoxy}-3,4,5-trihydroxyoxane-2-carboxylic acid
3-{6-[2,4-dihydroxy-3-(3-methylbut-2-en-1-yl)benzoyl]-5-(2,4-dihydroxyphenyl)-3-methylcyclohex-2-en-1-yl}-6-[(E)-2-(2,4-dihydroxyphenyl)ethenyl]benzene-1,2,4-triol = 2-{6-[2,4-dihydroxy-3-(3-methylbut-2-en-1-yl)benzoyl]-5-(2,4-dihydroxyphenyl)-3-methylcyclohex-2-en-1-yl}-5-[(E)-2-(2,4-dihydroxyphenyl)ethenyl]-4-methoxybenzene-1,3-diol
5-[(E)-2-(4-{6-[2,4-dihydroxy-3-(3-methylbut-2-en-1-yl)benzoyl]-5-(2,4-dihydroxyphenyl)-3-methylcyclohex-2-en-1-yl}-3,5-dihydroxyphenyl)ethenyl]benzene-1,2,4-triol = 6-{5-[(E)-2-(4-{6-[2,4-dihydroxy-3-(3-methylbut-2-en-1-yl)benzoyl]-5-(2,4-dihydroxyphenyl)-3-methylcyclohex-2-en-1-yl}-3,5-dihydroxyphenyl)ethenyl]-2,4-dihydroxyphenoxy}-3,4,5-trihydroxyoxane-2-carboxylic acid
5-[(E)-2-(4-{6-[2,4-dihydroxy-3-(3-methylbut-2-en-1-yl)benzoyl]-5-(2,4-dihydroxyphenyl)-3-methylcyclohex-2-en-1-yl}-3,5-dihydroxyphenyl)ethenyl]benzene-1,2,4-triol = 6-[6-(2-{2,6-dihydroxy-4-[(E)-2-(2,4,5-trihydroxyphenyl)ethenyl]phenyl}-6-(2,4-dihydroxyphenyl)-4-methylcyclohex-3-ene-1-carbonyl)-3-hydroxy-2-(3-methylbut-2-en-1-yl)phenoxy]-3,4,5-trihydroxyoxane-2-carboxylic acid
5-[(E)-2-(4-{6-[2,4-dihydroxy-3-(3-methylbut-2-en-1-yl)benzoyl]-5-(2,4-dihydroxyphenyl)-3-methylcyclohex-2-en-1-yl}-3,5-dihydroxyphenyl)ethenyl]benzene-1,2,4-triol = 6-(4-{6-[2,4-dihydroxy-3-(3-methylbut-2-en-1-yl)benzoyl]-5-{2,6-dihydroxy-4-[(E)-2-(2,4,5-trihydroxyphenyl)ethenyl]phenyl}-3-methylcyclohex-3-en-1-yl}-3-hydroxyphenoxy)-3,4,5-trihydroxyoxane-2-carboxylic acid
5-[(E)-2-(4-{6-[2,4-dihydroxy-3-(3-methylbut-2-en-1-yl)benzoyl]-5-(2,4-dihydroxyphenyl)-3-methylcyclohex-2-en-1-yl}-3,5-dihydroxyphenyl)ethenyl]benzene-1,2,4-triol = 6-(2-{6-[2,4-dihydroxy-3-(3-methylbut-2-en-1-yl)benzoyl]-5-{2,6-dihydroxy-4-[2-(2,4,5-trihydroxyphenyl)ethenyl]phenyl}-3-methylcyclohex-3-en-1-yl}-5-hydroxyphenoxy)-3,4,5-trihydroxyoxane-2-carboxylic acid
5-[(E)-2-(4-{6-[2,4-dihydroxy-3-(3-methylbut-2-en-1-yl)benzoyl]-5-(2,4-dihydroxyphenyl)-3-methylcyclohex-2-en-1-yl}-3,5-dihydroxyphenyl)ethenyl]benzene-1,2,4-triol = 6-(2-{6-[2,4-dihydroxy-3-(3-methylbut-2-en-1-yl)benzoyl]-5-(2,4-dihydroxyphenyl)-3-methylcyclohex-2-en-1-yl}-3-hydroxy-5-[(E)-2-(2,4,5-trihydroxyphenyl)ethenyl]phenoxy)-3,4,5-trihydroxyoxane-2-carboxylic acid
5-[(E)-2-(4-{6-[2,4-dihydroxy-3-(3-methylbut-2-en-1-yl)benzoyl]-5-(2,4-dihydroxyphenyl)-3-methylcyclohex-2-en-1-yl}-3,5-dihydroxyphenyl)ethenyl]benzene-1,2,4-triol = 6-{4-[(E)-2-(4-{6-[2,4-dihydroxy-3-(3-methylbut-2-en-1-yl)benzoyl]-5-(2,4-dihydroxyphenyl)-3-methylcyclohex-2-en-1-yl}-3,5-dihydroxyphenyl)ethenyl]-2,5-dihydroxyphenoxy}-3,4,5-trihydroxyoxane-2-carboxylic acid
5-[(E)-2-(4-{6-[2,4-dihydroxy-3-(3-methylbut-2-en-1-yl)benzoyl]-5-(2,4-dihydroxyphenyl)-3-methylcyclohex-2-en-1-yl}-3,5-dihydroxyphenyl)ethenyl]benzene-1,2,4-triol = 6-{2-[(E)-2-(4-{6-[2,4-dihydroxy-3-(3-methylbut-2-en-1-yl)benzoyl]-5-(2,4-dihydroxyphenyl)-3-methylcyclohex-2-en-1-yl}-3,5-dihydroxyphenyl)ethenyl]-4,5-dihydroxyphenoxy}-3,4,5-trihydroxyoxane-2-carboxylic acid
5-[(E)-2-(4-{6-[2,4-dihydroxy-3-(3-methylbut-2-en-1-yl)benzoyl]-5-(2,4-dihydroxyphenyl)-3-methylcyclohex-2-en-1-yl}-3,5-dihydroxyphenyl)ethenyl]benzene-1,2,4-triol = 6-[4-(2-{2,6-dihydroxy-4-[(E)-2-(2,4,5-trihydroxyphenyl)ethenyl]phenyl}-6-(2,4-dihydroxyphenyl)-4-methylcyclohex-3-ene-1-carbonyl)-3-hydroxy-2-(3-methylbut-2-en-1-yl)phenoxy]-3,4,5-trihydroxyoxane-2-carboxylic acid
5-[(E)-2-(4-{6-[2,4-dihydroxy-3-(3-methylbut-2-en-1-yl)benzoyl]-5-(2,4-dihydroxyphenyl)-3-methylcyclohex-2-en-1-yl}-3,5-dihydroxyphenyl)ethenyl]benzene-1,2,4-triol = 2-{6-[2,4-dihydroxy-3-(3-methylbut-2-en-1-yl)benzoyl]-5-(2,4-dihydroxyphenyl)-3-methylcyclohex-2-en-1-yl}-5-[(E)-2-(2,4-dihydroxy-5-methoxyphenyl)ethenyl]benzene-1,3-diol
5-[6-(2,4-dihydroxyphenyl)-2-{4-[(E)-2-(2,4-dihydroxyphenyl)ethenyl]-2,6-dihydroxyphenyl}-4-methylcyclohex-3-ene-1-carbonyl]-3-(3-methylbut-2-en-1-yl)benzene-1,2,4-triol = 6-{5-[6-(2,4-dihydroxyphenyl)-2-{4-[(E)-2-(2,4-dihydroxyphenyl)ethenyl]-2,6-dihydroxyphenyl}-4-methylcyclohex-3-ene-1-carbonyl]-2,4-dihydroxy-3-(3-methylbut-2-en-1-yl)phenoxy}-3,4,5-trihydroxyoxane-2-carboxylic acid
5-[6-(2,4-dihydroxyphenyl)-2-{4-[(E)-2-(2,4-dihydroxyphenyl)ethenyl]-2,6-dihydroxyphenyl}-4-methylcyclohex-3-ene-1-carbonyl]-3-(3-methylbut-2-en-1-yl)benzene-1,2,4-triol = 6-{6-[6-(2,4-dihydroxyphenyl)-2-{4-[(E)-2-(2,4-dihydroxyphenyl)ethenyl]-2,6-dihydroxyphenyl}-4-methylcyclohex-3-ene-1-carbonyl]-3,4-dihydroxy-2-(3-methylbut-2-en-1-yl)phenoxy}-3,4,5-trihydroxyoxane-2-carboxylic acid
5-[6-(2,4-dihydroxyphenyl)-2-{4-[(E)-2-(2,4-dihydroxyphenyl)ethenyl]-2,6-dihydroxyphenyl}-4-methylcyclohex-3-ene-1-carbonyl]-3-(3-methylbut-2-en-1-yl)benzene-1,2,4-triol = 6-[4-(5-{4-[(E)-2-(2,4-dihydroxyphenyl)ethenyl]-2,6-dihydroxyphenyl}-3-methyl-6-[2,4,5-trihydroxy-3-(3-methylbut-2-en-1-yl)benzoyl]cyclohex-3-en-1-yl)-3-hydroxyphenoxy]-3,4,5-trihydroxyoxane-2-carboxylic acid
5-[6-(2,4-dihydroxyphenyl)-2-{4-[(E)-2-(2,4-dihydroxyphenyl)ethenyl]-2,6-dihydroxyphenyl}-4-methylcyclohex-3-ene-1-carbonyl]-3-(3-methylbut-2-en-1-yl)benzene-1,2,4-triol = 6-[2-(5-{4-[(E)-2-(2,4-dihydroxyphenyl)ethenyl]-2,6-dihydroxyphenyl}-3-methyl-6-[2,4,5-trihydroxy-3-(3-methylbut-2-en-1-yl)benzoyl]cyclohex-3-en-1-yl)-5-hydroxyphenoxy]-3,4,5-trihydroxyoxane-2-carboxylic acid
5-[6-(2,4-dihydroxyphenyl)-2-{4-[(E)-2-(2,4-dihydroxyphenyl)ethenyl]-2,6-dihydroxyphenyl}-4-methylcyclohex-3-ene-1-carbonyl]-3-(3-methylbut-2-en-1-yl)benzene-1,2,4-triol = 6-{2-[5-(2,4-dihydroxyphenyl)-3-methyl-6-[2,4,5-trihydroxy-3-(3-methylbut-2-en-1-yl)benzoyl]cyclohex-2-en-1-yl]-5-[(E)-2-(2,4-dihydroxyphenyl)ethenyl]-3-hydroxyphenoxy}-3,4,5-trihydroxyoxane-2-carboxylic acid
5-[6-(2,4-dihydroxyphenyl)-2-{4-[(E)-2-(2,4-dihydroxyphenyl)ethenyl]-2,6-dihydroxyphenyl}-4-methylcyclohex-3-ene-1-carbonyl]-3-(3-methylbut-2-en-1-yl)benzene-1,2,4-triol = 6-{4-[(E)-2-{4-[5-(2,4-dihydroxyphenyl)-3-methyl-6-[2,4,5-trihydroxy-3-(3-methylbut-2-en-1-yl)benzoyl]cyclohex-2-en-1-yl]-3,5-dihydroxyphenyl}ethenyl]-3-hydroxyphenoxy}-3,4,5-trihydroxyoxane-2-carboxylic acid
5-[6-(2,4-dihydroxyphenyl)-2-{4-[(E)-2-(2,4-dihydroxyphenyl)ethenyl]-2,6-dihydroxyphenyl}-4-methylcyclohex-3-ene-1-carbonyl]-3-(3-methylbut-2-en-1-yl)benzene-1,2,4-triol = 6-{2-[(E)-2-{4-[5-(2,4-dihydroxyphenyl)-3-methyl-6-[2,4,5-trihydroxy-3-(3-methylbut-2-en-1-yl)benzoyl]cyclohex-2-en-1-yl]-3,5-dihydroxyphenyl}ethenyl]-5-hydroxyphenoxy}-3,4,5-trihydroxyoxane-2-carboxylic acid
5-[6-(2,4-dihydroxyphenyl)-2-{4-[(E)-2-(2,4-dihydroxyphenyl)ethenyl]-2,6-dihydroxyphenyl}-4-methylcyclohex-3-ene-1-carbonyl]-3-(3-methylbut-2-en-1-yl)benzene-1,2,4-triol = 6-{4-[6-(2,4-dihydroxyphenyl)-2-{4-[(E)-2-(2,4-dihydroxyphenyl)ethenyl]-2,6-dihydroxyphenyl}-4-methylcyclohex-3-ene-1-carbonyl]-3,6-dihydroxy-2-(3-methylbut-2-en-1-yl)phenoxy}-3,4,5-trihydroxyoxane-2-carboxylic acid
5-[6-(2,4-dihydroxyphenyl)-2-{4-[(E)-2-(2,4-dihydroxyphenyl)ethenyl]-2,6-dihydroxyphenyl}-4-methylcyclohex-3-ene-1-carbonyl]-3-(3-methylbut-2-en-1-yl)benzene-1,2,4-triol = 2-{6-[2,4-dihydroxy-5-methoxy-3-(3-methylbut-2-en-1-yl)benzoyl]-5-(2,4-dihydroxyphenyl)-3-methylcyclohex-2-en-1-yl}-5-[(E)-2-(2,4-dihydroxyphenyl)ethenyl]benzene-1,3-diol
3-(2,4-dihydroxyphenyl)-1-{3-[5-(2,4-dihydroxyphenyl)-6-(5-hydroxy-2,2-dimethyl-2H-chromene-6-carbonyl)-3-methylcyclohex-2-en-1-yl]-2,4-dihydroxyphenyl}propan-1-one = 6-{2-[5-(2,4-dihydroxyphenyl)-6-(5-hydroxy-2,2-dimethyl-2H-chromene-6-carbonyl)-3-methylcyclohex-2-en-1-yl]-6-[3-(2,4-dihydroxyphenyl)propanoyl]-3-hydroxyphenoxy}-3,4,5-trihydroxyoxane-2-carboxylic acid
3-(2,4-dihydroxyphenyl)-1-{3-[5-(2,4-dihydroxyphenyl)-6-(5-hydroxy-2,2-dimethyl-2H-chromene-6-carbonyl)-3-methylcyclohex-2-en-1-yl]-2,4-dihydroxyphenyl}propan-1-one = 6-[4-(3-{3-[5-(2,4-dihydroxyphenyl)-6-(5-hydroxy-2,2-dimethyl-2H-chromene-6-carbonyl)-3-methylcyclohex-2-en-1-yl]-2,4-dihydroxyphenyl}-3-oxopropyl)-3-hydroxyphenoxy]-3,4,5-trihydroxyoxane-2-carboxylic acid
3-(2,4-dihydroxyphenyl)-1-{3-[5-(2,4-dihydroxyphenyl)-6-(5-hydroxy-2,2-dimethyl-2H-chromene-6-carbonyl)-3-methylcyclohex-2-en-1-yl]-2,4-dihydroxyphenyl}propan-1-one = 6-[2-(3-{3-[5-(2,4-dihydroxyphenyl)-6-(5-hydroxy-2,2-dimethyl-2H-chromene-6-carbonyl)-3-methylcyclohex-2-en-1-yl]-2,4-dihydroxyphenyl}-3-oxopropyl)-5-hydroxyphenoxy]-3,4,5-trihydroxyoxane-2-carboxylic acid
3-(2,4-dihydroxyphenyl)-1-{3-[5-(2,4-dihydroxyphenyl)-6-(5-hydroxy-2,2-dimethyl-2H-chromene-6-carbonyl)-3-methylcyclohex-2-en-1-yl]-2,4-dihydroxyphenyl}propan-1-one = 6-{2-[5-(2,4-dihydroxyphenyl)-6-(5-hydroxy-2,2-dimethyl-2H-chromene-6-carbonyl)-3-methylcyclohex-2-en-1-yl]-4-[3-(2,4-dihydroxyphenyl)propanoyl]-3-hydroxyphenoxy}-3,4,5-trihydroxyoxane-2-carboxylic acid
3-(2,4-dihydroxyphenyl)-1-{3-[5-(2,4-dihydroxyphenyl)-6-(5-hydroxy-2,2-dimethyl-2H-chromene-6-carbonyl)-3-methylcyclohex-2-en-1-yl]-2,4-dihydroxyphenyl}propan-1-one = 6-({6-[6-(2,4-dihydroxyphenyl)-2-{3-[3-(2,4-dihydroxyphenyl)propanoyl]-2,6-dihydroxyphenyl}-4-methylcyclohex-3-ene-1-carbonyl]-2,2-dimethyl-2H-chromen-5-yl}oxy)-3,4,5-trihydroxyoxane-2-carboxylic acid
3-(2,4-dihydroxyphenyl)-1-{3-[5-(2,4-dihydroxyphenyl)-6-(5-hydroxy-2,2-dimethyl-2H-chromene-6-carbonyl)-3-methylcyclohex-2-en-1-yl]-2,4-dihydroxyphenyl}propan-1-one = 6-[4-(5-{3-[3-(2,4-dihydroxyphenyl)propanoyl]-2,6-dihydroxyphenyl}-6-(5-hydroxy-2,2-dimethyl-2H-chromene-6-carbonyl)-3-methylcyclohex-3-en-1-yl)-3-hydroxyphenoxy]-3,4,5-trihydroxyoxane-2-carboxylic acid
3-(2,4-dihydroxyphenyl)-1-{3-[5-(2,4-dihydroxyphenyl)-6-(5-hydroxy-2,2-dimethyl-2H-chromene-6-carbonyl)-3-methylcyclohex-2-en-1-yl]-2,4-dihydroxyphenyl}propan-1-one = 6-[2-(5-{3-[3-(2,4-dihydroxyphenyl)propanoyl]-2,6-dihydroxyphenyl}-6-(5-hydroxy-2,2-dimethyl-2H-chromene-6-carbonyl)-3-methylcyclohex-3-en-1-yl)-5-hydroxyphenoxy]-3,4,5-trihydroxyoxane-2-carboxylic acid
2-[5-(2,4-dihydroxyphenyl)-6-(5-hydroxy-2,2-dimethyl-2H-chromene-6-carbonyl)-3-methylcyclohex-2-en-1-yl]benzene-1,3-diol = 6-{2-[5-(2,4-dihydroxyphenyl)-6-(5-hydroxy-2,2-dimethyl-2H-chromene-6-carbonyl)-3-methylcyclohex-2-en-1-yl]-3-hydroxyphenoxy}-3,4,5-trihydroxyoxane-2-carboxylic acid
2-[5-(2,4-dihydroxyphenyl)-6-(5-hydroxy-2,2-dimethyl-2H-chromene-6-carbonyl)-3-methylcyclohex-2-en-1-yl]benzene-1,3-diol = 6-({6-[6-(2,4-dihydroxyphenyl)-2-(2,6-dihydroxyphenyl)-4-methylcyclohex-3-ene-1-carbonyl]-2,2-dimethyl-2H-chromen-5-yl}oxy)-3,4,5-trihydroxyoxane-2-carboxylic acid
2-[5-(2,4-dihydroxyphenyl)-6-(5-hydroxy-2,2-dimethyl-2H-chromene-6-carbonyl)-3-methylcyclohex-2-en-1-yl]benzene-1,3-diol = 6-{4-[5-(2,6-dihydroxyphenyl)-6-(5-hydroxy-2,2-dimethyl-2H-chromene-6-carbonyl)-3-methylcyclohex-3-en-1-yl]-3-hydroxyphenoxy}-3,4,5-trihydroxyoxane-2-carboxylic acid
2-[5-(2,4-dihydroxyphenyl)-6-(5-hydroxy-2,2-dimethyl-2H-chromene-6-carbonyl)-3-methylcyclohex-2-en-1-yl]benzene-1,3-diol = 6-{2-[5-(2,6-dihydroxyphenyl)-6-(5-hydroxy-2,2-dimethyl-2H-chromene-6-carbonyl)-3-methylcyclohex-3-en-1-yl]-5-hydroxyphenoxy}-3,4,5-trihydroxyoxane-2-carboxylic acid
6-(2,4-dihydroxyphenyl)-2-{3-[(2E)-3-(2,4-dihydroxyphenyl)prop-2-enoyl]-2,6-dihydroxyphenyl}-4-methylcyclohex-3-ene-1-carboxylic acid = 6-{2-[6-carboxy-5-(2,4-dihydroxyphenyl)-3-methylcyclohex-2-en-1-yl]-6-[(2E)-3-(2,4-dihydroxyphenyl)prop-2-enoyl]-3-hydroxyphenoxy}-3,4,5-trihydroxyoxane-2-carboxylic acid
6-(2,4-dihydroxyphenyl)-2-{3-[(2E)-3-(2,4-dihydroxyphenyl)prop-2-enoyl]-2,6-dihydroxyphenyl}-4-methylcyclohex-3-ene-1-carboxylic acid = 6-{4-[(1E)-3-{3-[6-carboxy-5-(2,4-dihydroxyphenyl)-3-methylcyclohex-2-en-1-yl]-2,4-dihydroxyphenyl}-3-oxoprop-1-en-1-yl]-3-hydroxyphenoxy}-3,4,5-trihydroxyoxane-2-carboxylic acid
6-(2,4-dihydroxyphenyl)-2-{3-[(2E)-3-(2,4-dihydroxyphenyl)prop-2-enoyl]-2,6-dihydroxyphenyl}-4-methylcyclohex-3-ene-1-carboxylic acid = 6-{2-[(1E)-3-{3-[6-carboxy-5-(2,4-dihydroxyphenyl)-3-methylcyclohex-2-en-1-yl]-2,4-dihydroxyphenyl}-3-oxoprop-1-en-1-yl]-5-hydroxyphenoxy}-3,4,5-trihydroxyoxane-2-carboxylic acid
6-(2,4-dihydroxyphenyl)-2-{3-[(2E)-3-(2,4-dihydroxyphenyl)prop-2-enoyl]-2,6-dihydroxyphenyl}-4-methylcyclohex-3-ene-1-carboxylic acid = 6-{2-[6-carboxy-5-(2,4-dihydroxyphenyl)-3-methylcyclohex-2-en-1-yl]-4-[(2E)-3-(2,4-dihydroxyphenyl)prop-2-enoyl]-3-hydroxyphenoxy}-3,4,5-trihydroxyoxane-2-carboxylic acid
6-(2,4-dihydroxyphenyl)-2-{3-[(2E)-3-(2,4-dihydroxyphenyl)prop-2-enoyl]-2,6-dihydroxyphenyl}-4-methylcyclohex-3-ene-1-carboxylic acid = 6-[4-(6-carboxy-5-{3-[(2E)-3-(2,4-dihydroxyphenyl)prop-2-enoyl]-2,6-dihydroxyphenyl}-3-methylcyclohex-3-en-1-yl)-3-hydroxyphenoxy]-3,4,5-trihydroxyoxane-2-carboxylic acid
6-(2,4-dihydroxyphenyl)-2-{3-[(2E)-3-(2,4-dihydroxyphenyl)prop-2-enoyl]-2,6-dihydroxyphenyl}-4-methylcyclohex-3-ene-1-carboxylic acid = 6-[2-(6-carboxy-5-{3-[(2E)-3-(2,4-dihydroxyphenyl)prop-2-enoyl]-2,6-dihydroxyphenyl}-3-methylcyclohex-3-en-1-yl)-5-hydroxyphenoxy]-3,4,5-trihydroxyoxane-2-carboxylic acid
6-(2,4-dihydroxyphenyl)-2-{3-[(2E)-3-(2,4-dihydroxyphenyl)prop-2-enoyl]-2,6-dihydroxyphenyl}-4-methylcyclohex-3-ene-1-carboxylic acid = 6-[6-(2,4-dihydroxyphenyl)-2-{3-[(2E)-3-(2,4-dihydroxyphenyl)prop-2-enoyl]-2,6-dihydroxyphenyl}-4-methylcyclohex-3-ene-1-carbonyloxy]-3,4,5-trihydroxyoxane-2-carboxylic acid
6-(2,4-dihydroxyphenyl)-2-{3-[3-(2,4-dihydroxyphenyl)propanoyl]-2,6-dihydroxyphenyl}-4-methylcyclohex-3-ene-1-carboxylic acid = 6-{2-[6-carboxy-5-(2,4-dihydroxyphenyl)-3-methylcyclohex-2-en-1-yl]-6-[3-(2,4-dihydroxyphenyl)propanoyl]-3-hydroxyphenoxy}-3,4,5-trihydroxyoxane-2-carboxylic acid
6-(2,4-dihydroxyphenyl)-2-{3-[3-(2,4-dihydroxyphenyl)propanoyl]-2,6-dihydroxyphenyl}-4-methylcyclohex-3-ene-1-carboxylic acid = 6-[4-(3-{3-[6-carboxy-5-(2,4-dihydroxyphenyl)-3-methylcyclohex-2-en-1-yl]-2,4-dihydroxyphenyl}-3-oxopropyl)-3-hydroxyphenoxy]-3,4,5-trihydroxyoxane-2-carboxylic acid
6-(2,4-dihydroxyphenyl)-2-{3-[3-(2,4-dihydroxyphenyl)propanoyl]-2,6-dihydroxyphenyl}-4-methylcyclohex-3-ene-1-carboxylic acid = 6-[2-(3-{3-[6-carboxy-5-(2,4-dihydroxyphenyl)-3-methylcyclohex-2-en-1-yl]-2,4-dihydroxyphenyl}-3-oxopropyl)-5-hydroxyphenoxy]-3,4,5-trihydroxyoxane-2-carboxylic acid
6-(2,4-dihydroxyphenyl)-2-{3-[3-(2,4-dihydroxyphenyl)propanoyl]-2,6-dihydroxyphenyl}-4-methylcyclohex-3-ene-1-carboxylic acid = 6-{2-[6-carboxy-5-(2,4-dihydroxyphenyl)-3-methylcyclohex-2-en-1-yl]-4-[3-(2,4-dihydroxyphenyl)propanoyl]-3-hydroxyphenoxy}-3,4,5-trihydroxyoxane-2-carboxylic acid
6-(2,4-dihydroxyphenyl)-2-{3-[3-(2,4-dihydroxyphenyl)propanoyl]-2,6-dihydroxyphenyl}-4-methylcyclohex-3-ene-1-carboxylic acid = 6-[4-(6-carboxy-5-{3-[3-(2,4-dihydroxyphenyl)propanoyl]-2,6-dihydroxyphenyl}-3-methylcyclohex-3-en-1-yl)-3-hydroxyphenoxy]-3,4,5-trihydroxyoxane-2-carboxylic acid
6-(2,4-dihydroxyphenyl)-2-{3-[3-(2,4-dihydroxyphenyl)propanoyl]-2,6-dihydroxyphenyl}-4-methylcyclohex-3-ene-1-carboxylic acid = 6-[2-(6-carboxy-5-{3-[3-(2,4-dihydroxyphenyl)propanoyl]-2,6-dihydroxyphenyl}-3-methylcyclohex-3-en-1-yl)-5-hydroxyphenoxy]-3,4,5-trihydroxyoxane-2-carboxylic acid
6-(2,4-dihydroxyphenyl)-2-{3-[3-(2,4-dihydroxyphenyl)propanoyl]-2,6-dihydroxyphenyl}-4-methylcyclohex-3-ene-1-carboxylic acid = 6-[6-(2,4-dihydroxyphenyl)-2-{3-[3-(2,4-dihydroxyphenyl)propanoyl]-2,6-dihydroxyphenyl}-4-methylcyclohex-3-ene-1-carbonyloxy]-3,4,5-trihydroxyoxane-2-carboxylic acid
6-{[2-(3,4-dihydroxyphenyl)-3,5-dihydroxy-4-oxo-4H-chromen-7-yl]oxy}-3,4,5-trihydroxyoxane-2-carboxylic acid = 6-({3-[(6-carboxy-3,4,5-trihydroxyoxan-2-yl)oxy]-2-(3,4-dihydroxyphenyl)-5-hydroxy-4-oxo-4H-chromen-7-yl}oxy)-3,4,5-trihydroxyoxane-2-carboxylic acid
5,7-dihydroxy-2-(4-hydroxy-3-methoxyphenyl)-6-[3,4,5-trihydroxy-6-(hydroxymethyl)oxan-2-yl]-4H-chromen-4-one = 3,4,5-trihydroxy-6-{[5-hydroxy-2-(4-hydroxy-3-methoxyphenyl)-4-oxo-6-[3,4,5-trihydroxy-6-(hydroxymethyl)oxan-2-yl]-4H-chromen-7-yl]oxy}oxane-2-carboxylic acid
5,7-dihydroxy-2-(4-hydroxy-3-methoxyphenyl)-6-[3,4,5-trihydroxy-6-(hydroxymethyl)oxan-2-yl]-4H-chromen-4-one = 6-(4-{5,7-dihydroxy-4-oxo-6-[3,4,5-trihydroxy-6-(hydroxymethyl)oxan-2-yl]-4H-chromen-2-yl}-2-methoxyphenoxy)-3,4,5-trihydroxyoxane-2-carboxylic acid